EC 1.14.14.57, taurochenodeoxycholate 6alpha-hydroxylase (SABIO-RK enzyme)
Other names: taurochenodeoxycholate,NADPH:oxygen oxidoreductase (6alpha-hydroxylating); CYP3A4; CYP4A21; taurochenodeoxycholate 6alpha-monooxygenase
Class: Oxidoreductases > Acting on paired donors with incorporation of molecular oxygen > With reduced flavin or flavoprotein as one donor, and incorporation of one atom of oxygen

Reactions measured:
- L-Cysteine + Sulfite <-> Hydrogen sulfide + L-Cysteate
- H+ + NADPH + O2 + Testosterone <-> H2O + NADP+ + 6beta-Hydroxytestosterone
- H+ + NADPH + O2 + 3,5-Dihydroxy-4'-O-methoxystilbene <-> H2O + NADP+ + Trihydroxy-4'-O-methoxystilbene
- H+ + NADPH + O2 + 5,4'-Dihydroxy-3-O-methoxystilbene <-> H2O + NADP+ + Trihydroxy-3-O-methoxystilbene
- H+ + NADPH + O2 + Piceid <-> H2O + NADP+ + Tetrahydroxystilbene-3-beta-monoglucoside
- H+ + NADPH + O2 + 3,4',5-Trihydroxystilbene <-> H2O + NADP+ + Tetrahydroxystilbene
- H+ + NADPH + O2 + Resveratroloside <-> H2O + NADP+ + Trihydroxystilbene-4'-O-beta-D-glucopyranoside